Class: catalytic receptor

Ligands:
illudalic acid (inhibitor, inhibition; pIC50 5.9; human; PMID 18579388)

Rank order of potency: netrin-G3 ligand (None)

Target: RTP Type F
Family: Receptor tyrosine phosphatase (RTP) family
Genes: human PTPRF; mouse Ptprf; rat Ptprf